PPM1K (Homo sapiens): relations recorded in Comparative Toxicogenomics Database
Pathway Commons computed the links between genes from records about chemicals. Many just mean that two genes share a chemical or a treatment in the cited papers.

PPM1K has its expression controlled by NOG [PMID 27188386]; PIK3CA [PMID 20453058]; PPARA [PMID 19710929].
PPM1K is affected by 17beta-estradiol [PMID 21185374]; 17beta-hydroxy-5alpha-androstan-3-one [PMID 29581250]; 2,3,7,8-tetrachlorodibenzodioxine [PMID 20106945, 21215274, 21632981, 26290441]; CGP 52608 [PMID 28238834]; N(alpha)-methyl-L-tryptophan [PMID 31054353]; S-(1,2-dichlorovinyl)-L-cysteine [PMID 35811015]; afimoxifene [PMID 21233418]; aflatoxin B1 [PMID 22100608, 27153756, 33354967]; alpha phellandrene [PMID 25075043]; avobenzone [PMID 31016361]; belinostat [PMID 26272509, 27188386]; benzo[a]pyrene [PMID 27901495, 32234424]; butanal [PMID 26079696]; cisplatin [PMID 27392435]; cyclosporin A [PMID 20106945, 25562108, 27989131]; dorsomorphin [PMID 27188386]; doxorubicin [PMID 26873546, 29803840]; entinostat [PMID 26272509, 27188386]; estrogen [PMID 21233418]; folic acid [PMID 21867686, 25629700]; formaldehyde [PMID 23649840]; geldanamycin [PMID 26705709]; lead(0) [PMID 28903495]; lipopolysaccharide [PMID 35811015]; methyl methanesulfonate [PMID 23649840].
PPM1K is affected by panobinostat [PMID 26272509, 27188386]; paracetamol [PMID 25704631, 26690555, 33387578]; phenylmercury acetate [PMID 26272509, 27188386]; pirinixic acid [PMID 19710929]; polychlorobiphenyl [PMID 21334430]; propanal [PMID 26079696]; quercetin [PMID 21632981]; sodium arsenite [PMID 29301061, 34032870]; sunitinib [PMID 31533062]; tibolone [PMID 22217510]; trichostatin A [PMID 24935251, 26272509, 27188386]; tris(2-butoxyethyl) phosphate [PMID 29024780]; urethane [PMID 28818685]; valproic acid [PMID 19101580, 23179753, 26272509, 27188386, 29154799].
PPM1K is in a complex with RORA.